# GA1
KEGG compound C06136
Also called: Gal-beta1->3GalNAc-beta1->4Gal-beta1->4Glc-beta1->1'Cer; Gal-beta1->3GalNAc-beta1->4LacCer

Properties
- Formula: C45H79N2O23R

Reactions
- CMP-N-acetylneuraminate + GA1 <=> CMP + D-Galactosyl-N-acetyl-D-galactosaminyl-(N-acetylneuraminyl)-D-galactosyl-D-glucosylceramide (R04647, EC 2.4.3.9)
- UDP-alpha-D-galactose + GA2 <=> UDP + GA1 (R05111, EC 2.4.1.62)
- GA1 + H2O <=> GA2 + D-Galactose (R05112, EC 3.2.1.23)

Pathways
- Sphingolipid metabolism (map00600)

Networks
- Sphingolipid degradation (nt06014)
- Lysosome (nt06551)

Comment
- Generic compound in reaction hierarchy
- Same as: G00124

Cross-references
- PubChem: 8393
- ChEBI: 27938
